Preventive Role of Simvastatin against Infertility: Potential Role of PGCA/PPARB/UCPs and NFKB Signaling Pathways
Preventive Role of Simvastatin against Infertility: Potential Role of PGC-α/PPARβ/UCPs and NF-κβ Signaling Pathways. Ozra Motaghinejad, et al. Int J Prev Med. 2025;16(NA). PMC12857905, F4

Several risk factors, disorders, and diseases cause the activation of intrinsic and extrinsic apoptosis pathways, which may cause germ cell degeneration and the occurrence of infertility

Candidate Homo sapiens genes, from OCR of the figure and alias matching: FADD, FAS, BID, BAX, APAF1, XIAP
